Pathway figure: Phase I/II Trial of Carfilzomib, Pegylated Liposomal Doxorubicin, and Dexamethasone for the Treatment of Relapsed/Refractory Multiple Myeloma
Paper: A Phase I/II Trial of Carfilzomib, Pegylated Liposomal Doxorubicin, and Dexamethasone for the Treatment of Relapsed/Refractory Multiple Myeloma. Mark A. Schroeder, et al. Clin Cancer Res. ;25(13):3776-3783. PMC6606335, Figure 5:
Candidate Homo sapiens genes, from OCR of the figure and alias matching: BAD, HRK, BID, OMP

Caption: DNA damaging (orange) or proteasome inhibiting (blue) drugs illicit apoptosis signaling through select member(s) of BH3-only pro-apoptotic protein family (BIM, NOXA (blue), PUMA, BAD, HRK (orange), BID, and MS-1). These proteins then carry the apoptosis signal to mitochondria, where they impact the free pool of effector pro-apoptotic proteins. When dissociated from anti-apoptotic proteins, the effector proteins cause mitochondrial outer membrane permeabilization (MOMP) triggering the mitochondrial apoptosis signal. In this assay, BH3-only mimetic peptides artificially reproduce this signaling pathway and the MOMP signal from the drug associated BH3 only protein is subsequently analyzed. The extent of MOMP is measured by flow cytometry using a mitochondrial potentiometric dye, JC-1. Thus, BH3 profiling surveys how likely the drugs are to complete the apoptotic signal. This was performed in ex vivo experiments at pretreatment as described previously.
